SPECC1L: innate immunity interactions
Curated in InnateDB. Organism: Homo sapiens.

- ZNF219 interacts with SPECC1L (physical association). anti tag coimmunoprecipitation, epithelial cell, embryonic kidney cell line, PMID 26186194